Lipopolysaccharide metabolism in Escherichia coli O7:K1 (strain IAI39 / ExPEC)

Class: Bacterial outer membrane biogenesis

Member: Lipopolysaccharide core heptose(II)-phosphate phosphatase, gene ais (ECIAI39_2399), UniProt B7NNT1, EC 3.1.3.-
  Location: Periplasm
  Function: Catalyzes the dephosphorylation of heptose(II) of the outer membrane lipopolysaccharide core.
  Evidence for the pathway: by sequence model
